ANP32A-PGR complex
Homo sapiens, CORUM

Complex formation appears in the presence and absence of progesterone.

Synonyms: PGR-pp32 complex
Functions: nucleus; cellular response to progesterone stimulus
Cell line: MCF-7 cells
Purification: coimmunoprecipitation
Reference: PMID 15308690

Subunits (2):
- ANP32A (acidic nuclear phosphoprotein 32 family member A): Acidic leucine-rich nuclear phosphoprotein 32 family member A
- PGR (progesterone receptor): Progesterone receptor
